vinclozolin
Oryzias latipes, Comparative Toxicogenomics Database, MeSH C025643

Effects on cell and tissue processes:
- vinclozolin results in increased negative regulation of fertilization, in Ovum (PMID 33486801)
